MNXR187998: reaction in the MetaNetX namespace

Reaction: formate (MNXM39) + 4,4-dimethyl-5alpha-cholesta-8,14,24-trien-3beta-ol (MNXM726167) + 3 Flavin (MNXM729101) + 4 H2O (WATER) = 3 Reduced flavin (MNXM728242) + 3 O2 (MNXM735438) + lanosterol (MNXM736942)
Not balanced or not checked.
Compounds:
- formate (MNXM39; chebi:15740), CHO2, charge -1, SMILES [H]C(=O)[O-]
- 4,4-dimethyl-5alpha-cholesta-8,14,24-trien-3beta-ol (MNXM726167; chebi:17813), C29H46O, charge 0, SMILES CC(C)=CCC[C@@H](C)[C@H]1CC=C2C3=C(CC[C@@]21C)[C@@]1(C)CC[C@H](O)C(C)(C)[C@@H]1CC3
- Flavin (MNXM729101; seedM:cpd11630), C12H9N4O2*, charge 0, SMILES [*]N1C2=CC(C)=C(C)C=C2N=C2C(=O)NC(=O)N=C21
- H2O (WATER; mnx:WATER), H2O, charge 0, SMILES [H]O[H]
- Reduced flavin (MNXM728242; seedM:cpd21035), C12H11N4O2*, charge 0, SMILES [*]N1C2=CC(C)=C(C)C=C2NC2C(=O)NC(=O)N=C21
- O2 (MNXM735438; chebi:15379), O2, charge 0, SMILES O=O
- lanosterol (MNXM736942; chebi:16521), C30H50O, charge 0, SMILES CC(C)=CCC[C@@H](C)[C@H]1CC[C@@]2(C)C3=C(CC[C@]12C)[C@@]1(C)CC[C@H](O)C(C)(C)[C@@H]1CC3

The same reaction in each source database:
- ModelSEED rxn48432: 3 O2 + Lanosterol + 3 Reduced flavin = 4 H2O + Formate + 4 H+ + 4,4-Dimethyl-5alpha-cholesta-8,14,24-trien-3beta-ol + 3 Flavin
